Caption: Endoplasmic reticulum (ER) stress and macrophage apoptosis. ER stress is induced by numerous components of the atherosclerotic plaques, including OxLDL, free cholesterol, and ROS. Activation of the unfolded protein response–C/EBP homologous protein (UPR-CHOP) pathway by ER stress leads to altered calcium homeostasis and NADPH oxidase (Nox)–mediated ROS generation, promoting mitochondrial-dependent and -independent apoptosis. Nox-mediated ROS formation amplifies the CHOP pathway, creating a positive feedback loop.
Paper: Reactive Oxygen Species and Thiol Redox Signaling in the Macrophage Biology of Atherosclerosis. Sina Tavakoli, et al. Antioxid Redox Signal. 2012 Dec 15;17(12):1785-1795. PMC3474194, F2
Pathway figure: Endoplasmic reticulum (ER) stress and macrophage apoptosis
